# splA to splB operon

Organism: Bacillus subtilis 168
Source: SubtiWiki

Genes in order:
1. splA (BSU_13920): transcriptional regulator
2. splB (BSU_13930): spore photoproduct lyase

Sigma factor: sigG
Negative autoregulation: splA
